Ch25h: innate immunity interactions
Curated in InnateDB. Organism: Mus musculus.

Atf3 physically associates with Ch25h promoter (physical association; Ch25h DNA). chromatin immunoprecipitation assay, bone marrow macrophage, femur, PMID 22473958